Curated chemical-gene interactions, Comparative Toxicogenomics Database (part 21 of 31)
Organism: Homo sapiens

- [INS protein co-treated with Dexamethasone co-treated with 1-Methyl-3-isobutylxanthine co-treated with the compound co-treated with bisphenol F] results in decreased expression of RPS3P6 mRNA (PMID 28628672)
- [INS protein co-treated with Dexamethasone co-treated with 1-Methyl-3-isobutylxanthine co-treated with the compound co-treated with bisphenol F] results in decreased expression of RPS6 mRNA (PMID 28628672)
- [INS protein co-treated with Dexamethasone co-treated with 1-Methyl-3-isobutylxanthine co-treated with the compound co-treated with bisphenol F] results in decreased expression of RPSAP30 mRNA (PMID 28628672)
- [INS protein co-treated with Dexamethasone co-treated with 1-Methyl-3-isobutylxanthine co-treated with the compound co-treated with bisphenol F] results in decreased expression of RPSAP47 mRNA (PMID 28628672)
- [INS protein co-treated with Dexamethasone co-treated with 1-Methyl-3-isobutylxanthine co-treated with the compound co-treated with bisphenol F] results in decreased expression of RPSAP52 mRNA (PMID 28628672)
- [INS protein co-treated with Dexamethasone co-treated with 1-Methyl-3-isobutylxanthine co-treated with the compound co-treated with bisphenol F] results in decreased expression of RRAGC mRNA (PMID 28628672)
- [INS protein co-treated with Dexamethasone co-treated with 1-Methyl-3-isobutylxanthine co-treated with the compound co-treated with bisphenol F] results in decreased expression of RRBP1 mRNA (PMID 28628672)
- [INS protein co-treated with Dexamethasone co-treated with 1-Methyl-3-isobutylxanthine co-treated with the compound co-treated with bisphenol F] results in decreased expression of RRP12 mRNA (PMID 28628672)
- [INS protein co-treated with Dexamethasone co-treated with 1-Methyl-3-isobutylxanthine co-treated with the compound co-treated with bisphenol F] results in decreased expression of RTCB mRNA (PMID 28628672)
- [INS protein co-treated with Dexamethasone co-treated with 1-Methyl-3-isobutylxanthine co-treated with the compound co-treated with bisphenol F] results in decreased expression of S100B mRNA (PMID 28628672)
- [INS protein co-treated with Dexamethasone co-treated with 1-Methyl-3-isobutylxanthine co-treated with the compound co-treated with bisphenol F] results in decreased expression of SACM1L mRNA (PMID 28628672)
- [INS protein co-treated with Dexamethasone co-treated with 1-Methyl-3-isobutylxanthine co-treated with the compound co-treated with bisphenol F] results in decreased expression of SAT2 mRNA (PMID 28628672)
- [INS protein co-treated with Dexamethasone co-treated with 1-Methyl-3-isobutylxanthine co-treated with the compound co-treated with bisphenol F] results in decreased expression of SCMH1 mRNA (PMID 28628672)
- [INS protein co-treated with Dexamethasone co-treated with 1-Methyl-3-isobutylxanthine co-treated with the compound co-treated with bisphenol F] results in decreased expression of SCML1 mRNA (PMID 28628672)
- [INS protein co-treated with Dexamethasone co-treated with 1-Methyl-3-isobutylxanthine co-treated with the compound co-treated with bisphenol F] results in decreased expression of SCN8A mRNA (PMID 28628672)
- [INS protein co-treated with Dexamethasone co-treated with 1-Methyl-3-isobutylxanthine co-treated with the compound co-treated with bisphenol F] results in decreased expression of SCOC mRNA (PMID 28628672)
- [INS protein co-treated with Dexamethasone co-treated with 1-Methyl-3-isobutylxanthine co-treated with the compound co-treated with bisphenol F] results in decreased expression of SCRIB mRNA (PMID 28628672)
- [INS protein co-treated with Dexamethasone co-treated with 1-Methyl-3-isobutylxanthine co-treated with the compound co-treated with bisphenol F] results in decreased expression of SCYL1 mRNA (PMID 28628672)
- [INS protein co-treated with Dexamethasone co-treated with 1-Methyl-3-isobutylxanthine co-treated with the compound co-treated with bisphenol F] results in decreased expression of SDHA mRNA (PMID 28628672)
- [INS protein co-treated with Dexamethasone co-treated with 1-Methyl-3-isobutylxanthine co-treated with the compound co-treated with bisphenol F] results in decreased expression of SDHD mRNA (PMID 28628672)
- [INS protein co-treated with Dexamethasone co-treated with 1-Methyl-3-isobutylxanthine co-treated with the compound co-treated with bisphenol F] results in decreased expression of SEC16A mRNA (PMID 28628672)
- [INS protein co-treated with Dexamethasone co-treated with 1-Methyl-3-isobutylxanthine co-treated with the compound co-treated with bisphenol F] results in decreased expression of SEC16B mRNA (PMID 28628672)
- [INS protein co-treated with Dexamethasone co-treated with 1-Methyl-3-isobutylxanthine co-treated with the compound co-treated with bisphenol F] results in decreased expression of SEC23B mRNA (PMID 28628672)
- [INS protein co-treated with Dexamethasone co-treated with 1-Methyl-3-isobutylxanthine co-treated with the compound co-treated with bisphenol F] results in decreased expression of SEPTIN9 mRNA (PMID 28628672)
- [INS protein co-treated with Dexamethasone co-treated with 1-Methyl-3-isobutylxanthine co-treated with the compound co-treated with bisphenol F] results in decreased expression of SEPW1 mRNA (PMID 28628672)
- [INS protein co-treated with Dexamethasone co-treated with 1-Methyl-3-isobutylxanthine co-treated with the compound co-treated with bisphenol F] results in decreased expression of SERINC2 mRNA (PMID 28628672)
- [INS protein co-treated with Dexamethasone co-treated with 1-Methyl-3-isobutylxanthine co-treated with the compound co-treated with bisphenol F] results in decreased expression of SERPINE1 mRNA (PMID 28628672)
- [INS protein co-treated with Dexamethasone co-treated with 1-Methyl-3-isobutylxanthine co-treated with the compound co-treated with bisphenol F] results in decreased expression of SETD1B mRNA (PMID 28628672)
- [INS protein co-treated with Dexamethasone co-treated with 1-Methyl-3-isobutylxanthine co-treated with the compound co-treated with bisphenol F] results in decreased expression of SETD2 mRNA (PMID 28628672)
- [INS protein co-treated with Dexamethasone co-treated with 1-Methyl-3-isobutylxanthine co-treated with the compound co-treated with bisphenol F] results in decreased expression of SETD3 mRNA (PMID 28628672)
- [INS protein co-treated with Dexamethasone co-treated with 1-Methyl-3-isobutylxanthine co-treated with the compound co-treated with bisphenol F] results in decreased expression of SETD4 mRNA (PMID 28628672)
- [INS protein co-treated with Dexamethasone co-treated with 1-Methyl-3-isobutylxanthine co-treated with the compound co-treated with bisphenol F] results in decreased expression of SETD5 mRNA (PMID 28628672)
- [INS protein co-treated with Dexamethasone co-treated with 1-Methyl-3-isobutylxanthine co-treated with the compound co-treated with bisphenol F] results in decreased expression of SET mRNA (PMID 28628672)
- [INS protein co-treated with Dexamethasone co-treated with 1-Methyl-3-isobutylxanthine co-treated with the compound co-treated with bisphenol F] results in decreased expression of SH2B3 mRNA (PMID 28628672)
- [INS protein co-treated with Dexamethasone co-treated with 1-Methyl-3-isobutylxanthine co-treated with the compound co-treated with bisphenol F] results in decreased expression of SH3BP5 mRNA (PMID 28628672)
- [INS protein co-treated with Dexamethasone co-treated with 1-Methyl-3-isobutylxanthine co-treated with the compound co-treated with bisphenol F] results in decreased expression of SH3KBP1 mRNA (PMID 28628672)
- [INS protein co-treated with Dexamethasone co-treated with 1-Methyl-3-isobutylxanthine co-treated with the compound co-treated with bisphenol F] results in decreased expression of SKIC2 mRNA (PMID 28628672)
- [INS protein co-treated with Dexamethasone co-treated with 1-Methyl-3-isobutylxanthine co-treated with the compound co-treated with bisphenol F] results in decreased expression of SLC16A12 mRNA (PMID 28628672)
- [INS protein co-treated with Dexamethasone co-treated with 1-Methyl-3-isobutylxanthine co-treated with the compound co-treated with bisphenol F] results in decreased expression of SLC25A5P7 mRNA (PMID 28628672)
- [INS protein co-treated with Dexamethasone co-treated with 1-Methyl-3-isobutylxanthine co-treated with the compound co-treated with bisphenol F] results in decreased expression of SLC26A6 mRNA (PMID 28628672)
- [INS protein co-treated with Dexamethasone co-treated with 1-Methyl-3-isobutylxanthine co-treated with the compound co-treated with bisphenol F] results in decreased expression of SLC35E1 mRNA (PMID 28628672)
- [INS protein co-treated with Dexamethasone co-treated with 1-Methyl-3-isobutylxanthine co-treated with the compound co-treated with bisphenol F] results in decreased expression of SLC35E2B mRNA (PMID 28628672)
- [INS protein co-treated with Dexamethasone co-treated with 1-Methyl-3-isobutylxanthine co-treated with the compound co-treated with bisphenol F] results in decreased expression of SLC35E4 mRNA (PMID 28628672)
- [INS protein co-treated with Dexamethasone co-treated with 1-Methyl-3-isobutylxanthine co-treated with the compound co-treated with bisphenol F] results in decreased expression of SLC3A2 mRNA (PMID 28628672)
- [INS protein co-treated with Dexamethasone co-treated with 1-Methyl-3-isobutylxanthine co-treated with the compound co-treated with bisphenol F] results in decreased expression of SLC4A7 mRNA (PMID 28628672)
- [INS protein co-treated with Dexamethasone co-treated with 1-Methyl-3-isobutylxanthine co-treated with the compound co-treated with bisphenol F] results in decreased expression of SLX1A mRNA (PMID 28628672)
- [INS protein co-treated with Dexamethasone co-treated with 1-Methyl-3-isobutylxanthine co-treated with the compound co-treated with bisphenol F] results in decreased expression of SLX4 mRNA (PMID 28628672)
- [INS protein co-treated with Dexamethasone co-treated with 1-Methyl-3-isobutylxanthine co-treated with the compound co-treated with bisphenol F] results in decreased expression of SMG1 mRNA (PMID 28628672)
- [INS protein co-treated with Dexamethasone co-treated with 1-Methyl-3-isobutylxanthine co-treated with the compound co-treated with bisphenol F] results in decreased expression of SMIM30 mRNA (PMID 28628672)
- [INS protein co-treated with Dexamethasone co-treated with 1-Methyl-3-isobutylxanthine co-treated with the compound co-treated with bisphenol F] results in decreased expression of SNAPC3 mRNA (PMID 28628672)
- [INS protein co-treated with Dexamethasone co-treated with 1-Methyl-3-isobutylxanthine co-treated with the compound co-treated with bisphenol F] results in decreased expression of SOBP mRNA (PMID 28628672)
- [INS protein co-treated with Dexamethasone co-treated with 1-Methyl-3-isobutylxanthine co-treated with the compound co-treated with bisphenol F] results in decreased expression of SORD mRNA (PMID 28628672)
- [INS protein co-treated with Dexamethasone co-treated with 1-Methyl-3-isobutylxanthine co-treated with the compound co-treated with bisphenol F] results in decreased expression of SPDYE21 mRNA (PMID 28628672)
- [INS protein co-treated with Dexamethasone co-treated with 1-Methyl-3-isobutylxanthine co-treated with the compound co-treated with bisphenol F] results in decreased expression of SPG7 mRNA (PMID 28628672)
- [INS protein co-treated with Dexamethasone co-treated with 1-Methyl-3-isobutylxanthine co-treated with the compound co-treated with bisphenol F] results in decreased expression of SPIN1 mRNA (PMID 28628672)
- [INS protein co-treated with Dexamethasone co-treated with 1-Methyl-3-isobutylxanthine co-treated with the compound co-treated with bisphenol F] results in decreased expression of SPNS1 mRNA (PMID 28628672)
- [INS protein co-treated with Dexamethasone co-treated with 1-Methyl-3-isobutylxanthine co-treated with the compound co-treated with bisphenol F] results in decreased expression of SPPL3 mRNA (PMID 28628672)
- [INS protein co-treated with Dexamethasone co-treated with 1-Methyl-3-isobutylxanthine co-treated with the compound co-treated with bisphenol F] results in decreased expression of SPRY4 mRNA (PMID 28628672)
- [INS protein co-treated with Dexamethasone co-treated with 1-Methyl-3-isobutylxanthine co-treated with the compound co-treated with bisphenol F] results in decreased expression of SRP9 mRNA (PMID 28628672)
- [INS protein co-treated with Dexamethasone co-treated with 1-Methyl-3-isobutylxanthine co-treated with the compound co-treated with bisphenol F] results in decreased expression of SRSF11 mRNA (PMID 28628672)
- [INS protein co-treated with Dexamethasone co-treated with 1-Methyl-3-isobutylxanthine co-treated with the compound co-treated with bisphenol F] results in decreased expression of SRXN1 mRNA (PMID 28628672)
- [INS protein co-treated with Dexamethasone co-treated with 1-Methyl-3-isobutylxanthine co-treated with the compound co-treated with bisphenol F] results in decreased expression of STIP1 mRNA (PMID 28628672)
- [INS protein co-treated with Dexamethasone co-treated with 1-Methyl-3-isobutylxanthine co-treated with the compound co-treated with bisphenol F] results in decreased expression of STK38 mRNA (PMID 28628672)
- [INS protein co-treated with Dexamethasone co-treated with 1-Methyl-3-isobutylxanthine co-treated with the compound co-treated with bisphenol F] results in decreased expression of STX4 mRNA (PMID 28628672)
- [INS protein co-treated with Dexamethasone co-treated with 1-Methyl-3-isobutylxanthine co-treated with the compound co-treated with bisphenol F] results in decreased expression of STXBP4 mRNA (PMID 28628672)
- [INS protein co-treated with Dexamethasone co-treated with 1-Methyl-3-isobutylxanthine co-treated with the compound co-treated with bisphenol F] results in decreased expression of SUGP2 mRNA (PMID 28628672)
- [INS protein co-treated with Dexamethasone co-treated with 1-Methyl-3-isobutylxanthine co-treated with the compound co-treated with bisphenol F] results in decreased expression of SVEP1 mRNA (PMID 28628672)
- [INS protein co-treated with Dexamethasone co-treated with 1-Methyl-3-isobutylxanthine co-treated with the compound co-treated with bisphenol F] results in decreased expression of TARBP2 mRNA (PMID 28628672)
- [INS protein co-treated with Dexamethasone co-treated with 1-Methyl-3-isobutylxanthine co-treated with the compound co-treated with bisphenol F] results in decreased expression of TBCD mRNA (PMID 28628672)
- [INS protein co-treated with Dexamethasone co-treated with 1-Methyl-3-isobutylxanthine co-treated with the compound co-treated with bisphenol F] results in decreased expression of TCF25 mRNA (PMID 28628672)
- [INS protein co-treated with Dexamethasone co-treated with 1-Methyl-3-isobutylxanthine co-treated with the compound co-treated with bisphenol F] results in decreased expression of TFPI2 mRNA (PMID 28628672)
- [INS protein co-treated with Dexamethasone co-treated with 1-Methyl-3-isobutylxanthine co-treated with the compound co-treated with bisphenol F] results in decreased expression of THAP11 mRNA (PMID 28628672)
- [INS protein co-treated with Dexamethasone co-treated with 1-Methyl-3-isobutylxanthine co-treated with the compound co-treated with bisphenol F] results in decreased expression of THBS3 mRNA (PMID 28628672)
- [INS protein co-treated with Dexamethasone co-treated with 1-Methyl-3-isobutylxanthine co-treated with the compound co-treated with bisphenol F] results in decreased expression of THOC5 mRNA (PMID 28628672)
- [INS protein co-treated with Dexamethasone co-treated with 1-Methyl-3-isobutylxanthine co-treated with the compound co-treated with bisphenol F] results in decreased expression of THOP1 mRNA (PMID 28628672)
- [INS protein co-treated with Dexamethasone co-treated with 1-Methyl-3-isobutylxanthine co-treated with the compound co-treated with bisphenol F] results in decreased expression of TLN1 mRNA (PMID 28628672)
- [INS protein co-treated with Dexamethasone co-treated with 1-Methyl-3-isobutylxanthine co-treated with the compound co-treated with bisphenol F] results in decreased expression of TMEM171 mRNA (PMID 28628672)
- [INS protein co-treated with Dexamethasone co-treated with 1-Methyl-3-isobutylxanthine co-treated with the compound co-treated with bisphenol F] results in decreased expression of TMEM230 mRNA (PMID 28628672)
- [INS protein co-treated with Dexamethasone co-treated with 1-Methyl-3-isobutylxanthine co-treated with the compound co-treated with bisphenol F] results in decreased expression of TMEM254 mRNA (PMID 28628672)
- [INS protein co-treated with Dexamethasone co-treated with 1-Methyl-3-isobutylxanthine co-treated with the compound co-treated with bisphenol F] results in decreased expression of TMEM50A mRNA (PMID 28628672)
- [INS protein co-treated with Dexamethasone co-treated with 1-Methyl-3-isobutylxanthine co-treated with the compound co-treated with bisphenol F] results in decreased expression of TMTC4 mRNA (PMID 28628672)
- [INS protein co-treated with Dexamethasone co-treated with 1-Methyl-3-isobutylxanthine co-treated with the compound co-treated with bisphenol F] results in decreased expression of TNFRSF10B mRNA (PMID 28628672)
- [INS protein co-treated with Dexamethasone co-treated with 1-Methyl-3-isobutylxanthine co-treated with the compound co-treated with bisphenol F] results in decreased expression of TNIP2 mRNA (PMID 28628672)
- [INS protein co-treated with Dexamethasone co-treated with 1-Methyl-3-isobutylxanthine co-treated with the compound co-treated with bisphenol F] results in decreased expression of TNXB mRNA (PMID 28628672)
- [INS protein co-treated with Dexamethasone co-treated with 1-Methyl-3-isobutylxanthine co-treated with the compound co-treated with bisphenol F] results in decreased expression of TP53BP1 mRNA (PMID 28628672)
- [INS protein co-treated with Dexamethasone co-treated with 1-Methyl-3-isobutylxanthine co-treated with the compound co-treated with bisphenol F] results in decreased expression of TPCN1 mRNA (PMID 28628672)
- [INS protein co-treated with Dexamethasone co-treated with 1-Methyl-3-isobutylxanthine co-treated with the compound co-treated with bisphenol F] results in decreased expression of TPD52L2 mRNA (PMID 28628672)
- [INS protein co-treated with Dexamethasone co-treated with 1-Methyl-3-isobutylxanthine co-treated with the compound co-treated with bisphenol F] results in decreased expression of TPM3 mRNA (PMID 28628672)
- [INS protein co-treated with Dexamethasone co-treated with 1-Methyl-3-isobutylxanthine co-treated with the compound co-treated with bisphenol F] results in decreased expression of TPM4 mRNA (PMID 28628672)
- [INS protein co-treated with Dexamethasone co-treated with 1-Methyl-3-isobutylxanthine co-treated with the compound co-treated with bisphenol F] results in decreased expression of TRADD mRNA (PMID 28628672)
- [INS protein co-treated with Dexamethasone co-treated with 1-Methyl-3-isobutylxanthine co-treated with the compound co-treated with bisphenol F] results in decreased expression of TRIM66 mRNA (PMID 28628672)
- [INS protein co-treated with Dexamethasone co-treated with 1-Methyl-3-isobutylxanthine co-treated with the compound co-treated with bisphenol F] results in decreased expression of TROAP mRNA (PMID 28628672)
- [INS protein co-treated with Dexamethasone co-treated with 1-Methyl-3-isobutylxanthine co-treated with the compound co-treated with bisphenol F] results in decreased expression of TRPC4AP mRNA (PMID 28628672)
- [INS protein co-treated with Dexamethasone co-treated with 1-Methyl-3-isobutylxanthine co-treated with the compound co-treated with bisphenol F] results in decreased expression of TRPM7 mRNA (PMID 28628672)
- [INS protein co-treated with Dexamethasone co-treated with 1-Methyl-3-isobutylxanthine co-treated with the compound co-treated with bisphenol F] results in decreased expression of TSPAN33 mRNA (PMID 28628672)
- [INS protein co-treated with Dexamethasone co-treated with 1-Methyl-3-isobutylxanthine co-treated with the compound co-treated with bisphenol F] results in decreased expression of TTC21A mRNA (PMID 28628672)
- [INS protein co-treated with Dexamethasone co-treated with 1-Methyl-3-isobutylxanthine co-treated with the compound co-treated with bisphenol F] results in decreased expression of TTC28 mRNA (PMID 28628672)
- [INS protein co-treated with Dexamethasone co-treated with 1-Methyl-3-isobutylxanthine co-treated with the compound co-treated with bisphenol F] results in decreased expression of TTLL11 mRNA (PMID 28628672)
- [INS protein co-treated with Dexamethasone co-treated with 1-Methyl-3-isobutylxanthine co-treated with the compound co-treated with bisphenol F] results in decreased expression of TTLL3 mRNA (PMID 28628672)
- [INS protein co-treated with Dexamethasone co-treated with 1-Methyl-3-isobutylxanthine co-treated with the compound co-treated with bisphenol F] results in decreased expression of TUBA1A mRNA (PMID 28628672)
- [INS protein co-treated with Dexamethasone co-treated with 1-Methyl-3-isobutylxanthine co-treated with the compound co-treated with bisphenol F] results in decreased expression of TUBA1B mRNA (PMID 28628672)
- [INS protein co-treated with Dexamethasone co-treated with 1-Methyl-3-isobutylxanthine co-treated with the compound co-treated with bisphenol F] results in decreased expression of TUBA1C mRNA (PMID 28628672)
- [INS protein co-treated with Dexamethasone co-treated with 1-Methyl-3-isobutylxanthine co-treated with the compound co-treated with bisphenol F] results in decreased expression of TUBB8 mRNA (PMID 28628672)
- [INS protein co-treated with Dexamethasone co-treated with 1-Methyl-3-isobutylxanthine co-treated with the compound co-treated with bisphenol F] results in decreased expression of TUBGCP5 mRNA (PMID 28628672)
- [INS protein co-treated with Dexamethasone co-treated with 1-Methyl-3-isobutylxanthine co-treated with the compound co-treated with bisphenol F] results in decreased expression of TVP23C mRNA (PMID 28628672)
- [INS protein co-treated with Dexamethasone co-treated with 1-Methyl-3-isobutylxanthine co-treated with the compound co-treated with bisphenol F] results in decreased expression of UBAP1L mRNA (PMID 28628672)
- [INS protein co-treated with Dexamethasone co-treated with 1-Methyl-3-isobutylxanthine co-treated with the compound co-treated with bisphenol F] results in decreased expression of UBE2Q2P1 mRNA (PMID 28628672)
- [INS protein co-treated with Dexamethasone co-treated with 1-Methyl-3-isobutylxanthine co-treated with the compound co-treated with bisphenol F] results in decreased expression of UBXN7 mRNA (PMID 28628672)
- [INS protein co-treated with Dexamethasone co-treated with 1-Methyl-3-isobutylxanthine co-treated with the compound co-treated with bisphenol F] results in decreased expression of UHRF2 mRNA (PMID 28628672)
- [INS protein co-treated with Dexamethasone co-treated with 1-Methyl-3-isobutylxanthine co-treated with the compound co-treated with bisphenol F] results in decreased expression of ULK3 mRNA (PMID 28628672)
- [INS protein co-treated with Dexamethasone co-treated with 1-Methyl-3-isobutylxanthine co-treated with the compound co-treated with bisphenol F] results in decreased expression of UNC13B mRNA (PMID 28628672)
- [INS protein co-treated with Dexamethasone co-treated with 1-Methyl-3-isobutylxanthine co-treated with the compound co-treated with bisphenol F] results in decreased expression of UPF3A mRNA (PMID 28628672)
- [INS protein co-treated with Dexamethasone co-treated with 1-Methyl-3-isobutylxanthine co-treated with the compound co-treated with bisphenol F] results in decreased expression of UQCRC2 mRNA (PMID 28628672)
- [INS protein co-treated with Dexamethasone co-treated with 1-Methyl-3-isobutylxanthine co-treated with the compound co-treated with bisphenol F] results in decreased expression of URB1 mRNA (PMID 28628672)
- [INS protein co-treated with Dexamethasone co-treated with 1-Methyl-3-isobutylxanthine co-treated with the compound co-treated with bisphenol F] results in decreased expression of USP24 mRNA (PMID 28628672)
- [INS protein co-treated with Dexamethasone co-treated with 1-Methyl-3-isobutylxanthine co-treated with the compound co-treated with bisphenol F] results in decreased expression of USP34 mRNA (PMID 28628672)
- [INS protein co-treated with Dexamethasone co-treated with 1-Methyl-3-isobutylxanthine co-treated with the compound co-treated with bisphenol F] results in decreased expression of USP40 mRNA (PMID 28628672)
- [INS protein co-treated with Dexamethasone co-treated with 1-Methyl-3-isobutylxanthine co-treated with the compound co-treated with bisphenol F] results in decreased expression of USP8 mRNA (PMID 28628672)
- [INS protein co-treated with Dexamethasone co-treated with 1-Methyl-3-isobutylxanthine co-treated with the compound co-treated with bisphenol F] results in decreased expression of VARS2 mRNA (PMID 28628672)
- [INS protein co-treated with Dexamethasone co-treated with 1-Methyl-3-isobutylxanthine co-treated with the compound co-treated with bisphenol F] results in decreased expression of VAT1 mRNA (PMID 28628672)
- [INS protein co-treated with Dexamethasone co-treated with 1-Methyl-3-isobutylxanthine co-treated with the compound co-treated with bisphenol F] results in decreased expression of VCAN mRNA (PMID 28628672)
- [INS protein co-treated with Dexamethasone co-treated with 1-Methyl-3-isobutylxanthine co-treated with the compound co-treated with bisphenol F] results in decreased expression of VCL mRNA (PMID 28628672)
- [INS protein co-treated with Dexamethasone co-treated with 1-Methyl-3-isobutylxanthine co-treated with the compound co-treated with bisphenol F] results in decreased expression of VDAC1 mRNA (PMID 28628672)
- [INS protein co-treated with Dexamethasone co-treated with 1-Methyl-3-isobutylxanthine co-treated with the compound co-treated with bisphenol F] results in decreased expression of VDAC2 mRNA (PMID 28628672)
- [INS protein co-treated with Dexamethasone co-treated with 1-Methyl-3-isobutylxanthine co-treated with the compound co-treated with bisphenol F] results in decreased expression of VDAC3 mRNA (PMID 28628672)
- [INS protein co-treated with Dexamethasone co-treated with 1-Methyl-3-isobutylxanthine co-treated with the compound co-treated with bisphenol F] results in decreased expression of VGLL3 mRNA (PMID 28628672)
- [INS protein co-treated with Dexamethasone co-treated with 1-Methyl-3-isobutylxanthine co-treated with the compound co-treated with bisphenol F] results in decreased expression of VIM mRNA (PMID 28628672)
- [INS protein co-treated with Dexamethasone co-treated with 1-Methyl-3-isobutylxanthine co-treated with the compound co-treated with bisphenol F] results in decreased expression of VOPP1 mRNA (PMID 28628672)
- [INS protein co-treated with Dexamethasone co-treated with 1-Methyl-3-isobutylxanthine co-treated with the compound co-treated with bisphenol F] results in decreased expression of VPS13B mRNA (PMID 28628672)
- [INS protein co-treated with Dexamethasone co-treated with 1-Methyl-3-isobutylxanthine co-treated with the compound co-treated with bisphenol F] results in decreased expression of VPS13D mRNA (PMID 28628672)
- [INS protein co-treated with Dexamethasone co-treated with 1-Methyl-3-isobutylxanthine co-treated with the compound co-treated with bisphenol F] results in decreased expression of VPS39 mRNA (PMID 28628672)
- [INS protein co-treated with Dexamethasone co-treated with 1-Methyl-3-isobutylxanthine co-treated with the compound co-treated with bisphenol F] results in decreased expression of VPS41 mRNA (PMID 28628672)
- [INS protein co-treated with Dexamethasone co-treated with 1-Methyl-3-isobutylxanthine co-treated with the compound co-treated with bisphenol F] results in decreased expression of VPS8 mRNA (PMID 28628672)
- [INS protein co-treated with Dexamethasone co-treated with 1-Methyl-3-isobutylxanthine co-treated with the compound co-treated with bisphenol F] results in decreased expression of VRK3 mRNA (PMID 28628672)
- [INS protein co-treated with Dexamethasone co-treated with 1-Methyl-3-isobutylxanthine co-treated with the compound co-treated with bisphenol F] results in decreased expression of VSTM4 mRNA (PMID 28628672)
- [INS protein co-treated with Dexamethasone co-treated with 1-Methyl-3-isobutylxanthine co-treated with the compound co-treated with bisphenol F] results in decreased expression of VTA1 mRNA (PMID 28628672)
- [INS protein co-treated with Dexamethasone co-treated with 1-Methyl-3-isobutylxanthine co-treated with the compound co-treated with bisphenol F] results in decreased expression of WASH5P mRNA (PMID 28628672)
- [INS protein co-treated with Dexamethasone co-treated with 1-Methyl-3-isobutylxanthine co-treated with the compound co-treated with bisphenol F] results in decreased expression of WDFY3 mRNA (PMID 28628672)
- [INS protein co-treated with Dexamethasone co-treated with 1-Methyl-3-isobutylxanthine co-treated with the compound co-treated with bisphenol F] results in decreased expression of WDHD1 mRNA (PMID 28628672)
- [INS protein co-treated with Dexamethasone co-treated with 1-Methyl-3-isobutylxanthine co-treated with the compound co-treated with bisphenol F] results in decreased expression of WDR26 mRNA (PMID 28628672)
- [INS protein co-treated with Dexamethasone co-treated with 1-Methyl-3-isobutylxanthine co-treated with the compound co-treated with bisphenol F] results in decreased expression of WDR46 mRNA (PMID 28628672)
- [INS protein co-treated with Dexamethasone co-treated with 1-Methyl-3-isobutylxanthine co-treated with the compound co-treated with bisphenol F] results in decreased expression of WDR4 mRNA (PMID 28628672)
- [INS protein co-treated with Dexamethasone co-treated with 1-Methyl-3-isobutylxanthine co-treated with the compound co-treated with bisphenol F] results in decreased expression of WDR59 mRNA (PMID 28628672)

Compound: Indomethacin (MeSH D007213)
